Pathway: coenzyme A biosynthesis
Organism: Sorangium cellulosum (strain So ce56) (Polyangium cellulosum (strain So ce56))

Class: Cofactor biosynthesis

Sub-pathway: CoA from (R)-pantothenate
Step 1 of 5: Pantothenate kinase, gene coaA (sce5152), UniProt A9FRP1, EC 2.7.1.33
  (R)-pantothenate + ATP = (R)-4'-phosphopantothenate + ADP + H(+) [RHEA:16373]
  Location: Cytoplasm
  Evidence for the pathway: by sequence model
